Transferred to 2.7.11.18
EC 2.7.1.117
Class: Transferases > Transferring phosphorus-containing groups > Phosphotransferases with an alcohol group as acceptor

Comment
- Transferred entry: myosin-light-chain kinase. Now EC 2.7.11.18, myosin-light-chain kinase

History
- EC 2.7.1.117 created 1986, deleted 2005
